A drug

## Properties
* Formula: C20H15ClF3N5
* Exact mass: 417.0968
* Mol weight: 417.81

## Efficacy
* Antineoplastic, Macrophage colony-stimulating factor receptor antagonist

## Targets
* CSF1R (FMS, CD115)
* KIT (CD117)
* FLT3* (CD135) [HSA_VAR:2322v2]

## Pathways of the targets
* MAPK signaling pathway (hsa04010)
* Cytokine-cytokine receptor interaction (hsa04060)
* PI3K-Akt signaling pathway (hsa04151)
* Osteoclast differentiation (hsa04380)
* Pathways in cancer (hsa05200)

## Metabolism
* Enzyme: CYP3A4, UGT1A4

## Class
* Metabolizing enzyme substrate
* DG01633  CYP3A/CYP3A4 substrate
* DG02913  CYP3A4 substrate
* DG02924  UGT substrate
* DG03182  UGT1A4 substrate

Name of this drug: Pexidartinib (USAN/INN)
KEGG drug D11270

## Classification
* Anatomical Therapeutic Chemical (ATC) classification > L ANTINEOPLASTIC AND IMMUNOMODULATING AGENTS > L01 ANTINEOPLASTIC AGENTS > L01E PROTEIN KINASE INHIBITORS > L01EX Other protein kinase inhibitors > L01EX15 Pexidartinib
* Drug groups > Metabolizing enzyme substrate > DG01633  CYP3A/CYP3A4 substrate > DG02913  CYP3A4 substrate > DG02960  Pexidartinib
* Drug groups > Metabolizing enzyme substrate > DG02924  UGT substrate > DG03182  UGT1A4 substrate > DG02960  Pexidartinib
* Target-based classification of drugs > Protein kinases > Receptor tyrosine kinases (RTK) > PDGFR family > KIT (CD117)
* Target-based classification of drugs > Protein kinases > Receptor tyrosine kinases (RTK) > PDGFR family > FLT3* (CD135) [HSA_VAR:2322v2]
* Target-based classification of drugs > Signaling molecules and receptors > Cytokine receptors > CSF and other factor receptors > CSF1R (FMS, CD115)
* Drug metabolizing enzymes and transporters [br08309.html] > Drug metabolizing enzymes

## Comment
* ATC code: L01EX15
* Chemical structure group: DG02960
* Product (DG02960): D11271<US>

## Cross-references
* CAS: 1029044-16-3
* PubChem: 384585248
* ChEBI: 145373
* PDB-CCD: P31[PDBj]
